MNXR160019: Long O-antigen consisting of 25 repeat units group O:53 to lipopolysaccharide ligase

Reaction: Extracellular lipopolysaccharide group O:53 with a very long O antigen polysaccharide + undecaprenyl diphosphate = Periplasmic O antigen group O:53 polysaccharide with a very long chain length (100 repeat units) + Core oligosaccharide lipid A
Not balanced or not checked.

The same reaction in each source database:
- BiGG OA53LL (Long O-antigen consisting of 25 repeat units group O:53 to lipopolysaccharide ligase): H+ + Undecaprenyl diphosphate + Extracellular lipopolysaccharide group O:53 with a very long O antigen polysaccharide = Core oligosaccharide lipid A + Periplasmic O antigen group O:53 polysaccharide with a very long chain length (100 repeat units)
